Enzyme: formate---tetrahydrofolate ligase
EC 6.3.4.3
Class: Ligases > Forming carbon-nitrogen bonds > Other carbon-nitrogen ligases
Systematic name: formate:tetrahydrofolate ligase (ADP-forming)
Also called: formyltetrahydrofolate synthetase; 10-formyltetrahydrofolate synthetase; tetrahydrofolic formylase; tetrahydrofolate formylase

Reaction
  ATP + formate + tetrahydrofolate = ADP + phosphate + 10-formyltetrahydrofolate

Reactions in KEGG
  Tetrahydrofolate + Formate + ATP <=> ADP + Orthophosphate + 10-Formyltetrahydrofolate (R00943)

Substrates
  ATP; formate; tetrahydrofolate

Products
  ADP; phosphate; 10-formyltetrahydrofolate

Pathways
  One carbon pool by folate (map00670)
  Carbon fixation pathways in prokaryotes (map00720)
  Metabolic pathways (map01100)
  Microbial metabolism in diverse environments (map01120)

Comment
  In eukaryotes occurs as a trifunctional enzyme also having methylenetetrahydrofolate dehydrogenase (NADP+) (EC 1.5.1.5) and methenyltetrahydrofolate cyclohydrolase (EC 3.5.4.9) activity.

Orthologs
  monofunctional C1-tetrahydrofolate synthase, mitochondrial (MTHFD1L, K13402): human MTHFD1L
  formate--tetrahydrofolate ligase (fhs, K01938): Arabidopsis THFS
  methylenetetrahydrofolate dehydrogenase (NADP+) / methenyltetrahydrofolate cyclohydrolase / formyltetrahydrofolate synthetase (MTHFD, K00288): human MTHFD1; budding yeast MIS1, ADE3

History
  EC 6.3.4.3 created 1961

References
  JAENICKE L and BRODE E. [Research on monocarbon compounds. I. The tetrahydrofolate formylase from pigeon liver. Purification and mechanism.] Biochem Z 334:108-32 (1961) PMID:13789141
  Long CW et al. Subunit structures and interactions of CTP synthetase. Fed Proc 28:342 (1969)
  RABINOWITZ JC and PRICER WE Jr. Formyltetrahydrofolate synthetase. I. Isolation and crystallization of the enzyme. J Biol Chem 237:2898-902 (1962) PMID:14489619
  WHITELEY HR et al. Purification and properties of the formate-activating enzyme from Micrococcus aerogenes. J Biol Chem 234:1538-43 (1959) PMID:13654413
